MNXR205556: reaction in the MetaNetX namespace

Reaction: 1,2-distearoylphosphatidylethanolamine [side 1] = 1,2-distearoylphosphatidylethanolamine [side 2]
Mass and charge balanced. Transport between compartments.
Compounds:
- 1,2-distearoylphosphatidylethanolamine (MNXM733922; chebi:47764), C41H82NO8P, charge 0, SMILES CCCCCCCCCCCCCCCCCC(=O)OCC(COP(=O)(O)OCCN)OC(=O)CCCCCCCCCCCCCCCCC

The same reaction in each source database:
- VMH HMR_5252: phosphatidylethanolamine [lysosome] => phosphatidylethanolamine [endoplasmic reticulum]
- VMH PEHSFABPe: 2 phosphatidylethanolamine [cytosol] => 2 phosphatidylethanolamine [endoplasmic reticulum]
- VMH PE_HSter: phosphatidylethanolamine [cytosol] => phosphatidylethanolamine [endoplasmic reticulum]
- VMH PE_HStg: phosphatidylethanolamine [cytosol] => phosphatidylethanolamine [Golgi]
- VMH PE_HStm: phosphatidylethanolamine [cytosol] => phosphatidylethanolamine [mitochondrion]
- VMH PEt: phosphatidylethanolamine [extracellular] => phosphatidylethanolamine [cytosol]
